Caption: Model for APP trafficking in Aβ40 production. (A) For APP to be cleaved efficiently into Aβ40 in the TGN, newly synthesized APP (red) at the ER first traffics along the secretory pathway via the TGN to the plasma membrane. (B) APP is then internalized via endocytosis to reach early endosomes. (C) Next, the endocytic pool of APP (purple) is recycled to the TGN in a retromer-dependent manner, where Aβ is produced. (D) The biosynthetic pool of APP (red) in the TGN can also traffic directly to endosomes in a process mediated by the AP-4 complex (C) and be retrieved back to the TGN in a retromer-dependent manner for Aβ production.
Paper: Amyloid precursor protein (APP) traffics from the cell surface via endosomes for amyloid β (Aβ) production in the trans-Golgi network. Regina Wai-Yan Choy, et al. Proc Natl Acad Sci U S A. 2012 Jul 24;109(30):E2077-E2082. PMC3409748, F6
Pathway figure: Model for APP trafficking in AB40 production
